Relations of Homo sapiens MCM10 in Comparative Toxicogenomics Database, through Pathway Commons
Pathway Commons computed the links between genes from records about chemicals. Many just mean that two genes share a chemical or a treatment in the cited papers.

MCM10 has its expression controlled by PIK3CA [PMID 20453058].
MCM10 is affected by (S)-colchicine [PMID 24211769]; 17beta-estradiol [PMID 16474171, 18310284, 19167446, 32145629]; 2,3,7,8-tetrachlorodibenzodioxine [PMID 21802500, 32109520]; 5-fluorouracil [PMID 16584549]; CGP 52608 [PMID 28238834]; Copper [PMID 20971185]; Dasatinib [PMID 20579391]; Enterolactone [PMID 19167446]; FR900359 [PMID 37730182]; Lasiocarpine [PMID 32234424]; N(alpha)-methyl-L-tryptophan [PMID 31054353]; N-methyl-4-phenylpyridinium [PMID 24810058]; Resveratrol [PMID 19167446]; Silver [PMID 26014281]; adenine [PMID 24211769]; aflatoxin B1 [PMID 20106945, 22100608, 27153756]; all-trans-retinoic acid [PMID 16249480, 23724009, 33167477]; atrazine [PMID 22378314]; azathioprine [PMID 22623647]; bazedoxifene [PMID 19914376]; benzo[a]pyrene [PMID 20064835, 20713471, 21802500, 27901495, 32234424]; benzo[a]pyrene diol epoxide I [PMID 20382639, 26238291]; bis(2-chloroethyl) sulfide [PMID 25102026]; bisphenol A [PMID 16474171, 25181051, 29275510, 34947998]; caffeine [PMID 35688186].
MCM10 is affected by calcitriol [PMID 21592394]; cannabidiol [PMID 31052254, 36519830]; cisplatin [PMID 24211769, 27594783]; copper(II) sulfate [PMID 19549813]; coumarin [PMID 35688186]; coumestrol [PMID 19167446]; cyclosporin A [PMID 19159671, 20106945, 21632981, 25562108]; dioxygen [PMID 26516004]; disodium selenite [PMID 18175754]; doxorubicin [PMID 30031762]; ethyl methanesulfonate [PMID 24211769]; etoposide [PMID 24211769]; folic acid [PMID 24657277]; genistein [PMID 16474171]; hydrogen peroxide [PMID 20044591]; lucanthone [PMID 21148553]; methamphetamine [PMID 25290377]; methotrexate [PMID 24657277]; methyl methanesulfonate [PMID 23649840, 24211769, 26011545]; methylarsonous acid [PMID 24625837]; mitomycin C [PMID 24211769]; nickel atom [PMID 25583101]; niclosamide [PMID 36318118]; palbociclib [PMID 22869556]; paracetamol [PMID 22230336, 33387578].
MCM10 is affected by perfluorooctanoic acid [PMID 36326898]; phenethyl isothiocyanate [PMID 26678675]; phytoestrogen [PMID 18310284]; picoxystrobin [PMID 33512557]; polychlorobiphenyl [PMID 16474171]; quercetin [PMID 21632981]; silicon dioxide [PMID 23806026]; sodium arsenite [PMID 28595984, 29361514, 34032870]; sunitinib [PMID 31533062]; testosterone [PMID 21592394, 33359661]; thapsigargin [PMID 22378314]; tunicamycin [PMID 22378314]; urethane [PMID 28818685]; valproic acid [PMID 17963808, 25979313]; zoledronic acid [PMID 24714768].
MCM10 is in a complex with RORA.